Pathway figure: Function and Regulatory Mechanisms of the TLR Signaling Pathway in Lung Cancer (By figdraw)
Paper: Potential role of lactylation in intrinsic immune pathways in lung cancer. Mengdie Huang, et al. Front Pharmacol. 2025;16(NA). PMC11955616, F3
Text mining of the figure suggests these Homo sapiens genes: TLR1, TLR2, TLR6, TLR5, TLR4, TLR10, MYD88, TLR3, IRF3, IRF7, TLR7, TLR9, TLR8

Caption: Function and Regulatory Mechanisms of the TLR Signaling Pathway in Lung Cancer (By figdraw). According to their subcellular localization, Toll-like receptors (TLRs) are mainly divided into two categories: membrane surface TLRs (including TLR1, TLR2, TLR4, TLR5, TLR6, and TLR10) and endosomal TLRs (including TLR3, TLR7, TLR8, and TLR9). Upon activation, TLRs transmit signals through two core pathways. The first is the MyD88-dependent pathway, utilized by TLR2/1, TLR2/6, TLR4, and TLR7/8. This pathway involves the adaptor protein MyD88, which activates nuclear factor κB (NF-κB) and drives the release of pro-inflammatory cytokines. The second is the TRIF-dependent pathway, used by TLR3 and TLR4. It involves the adaptor protein TRIF, which activates interferon regulatory factors IRF3/7, leading to the production of type I interferons (IFN-α/β). MicroRNA-574-5p derived from extracellular vesicles regulates the biosynthesis of prostaglandin E2 by activating TLR7/8, thereby influencing intercellular communication in lung cancer. This highlights the intricate role of TLR signaling in modulating the tumor microenvironment and cancer progression. Therapeutic strategies targeting the TLR pathway show significant potential. TLR agonists such as the TLR2/1 agonist WYJ-2 can inhibit NSCLC proliferation by inducing pyroptosis. Additionally, high-efficiency nanoparticle formulations of the TLR7/8 agonist Resiquimod, such as poly (2-oxazoline) carriers, significantly prolong survival and activate CD8+ T cell immune responses in chemotherapy-resistant lung adenocarcinoma models. TLR9 agonists, such as CpG-ODN delivered via nanoparticles, effectively promote tumor regression and enhance immune responses
